Reaction: PMF [side 1] + 3-hydroxy-2-methylpropanoate [side 1] = PMF [side 2] + 3-hydroxy-2-methylpropanoate [side 2]
Mass and charge balanced. Transport between compartments.
Compounds:
- PMF (MNXM01; mnx:PMF), H, charge 1, SMILES [H+]
- 3-hydroxy-2-methylpropanoate (MNXM1105919; chebi:11805), C4H7O3, charge -1, SMILES CC(CO)C(=O)[O-]

The same reaction in each source database:
- ModelSEED: H+ [outside] + 3-Hydroxyisobutyrate [outside] = H+ [inside] + 3-Hydroxyisobutyrate [inside]

Names: 3-Hydroxy-2-methylpropanoate transport via proton symport

Source identifiers: ModelSEED rxn12561
MetaNetX MNXR137080
